DSER transport in Acinetobacter baumannii AYE
Subsystem of Curated model of A. baumannii AYE (BioModels MODEL2406250007), a genome-scale metabolic model of Acinetobacter baumannii AYE. It holds 1 reaction.

reaction | equation | compartment | EC | gene rule | PMID
D-serine transport via proton symport | H+ [extracellular space] + D-Serine [extracellular space] => H+ [cytosol] + D-Serine [cytosol] | several | - | - | -